Transcriptional repressor Ctbp2 as a metabolite sensor regulating cardiomyocytes proliferation and heart regeneration
The transcriptional repressor Ctbp2 as a metabolite sensor regulating cardiomyocytes proliferation and heart regeneration. Yanting Meng, et al. Mol Med. 2025;31(NA). PMC11948641, F8

Schematic illustration on the signaling pathway of the transcriptional repressor Ctbp2 as a metabolite sensor regulating cardiomyocyte proliferation and heart regeneration

Candidate Homo sapiens genes, from OCR of the figure and alias matching: CTBP2, CDKN1A, TCEAL1, NSG1, H3P16, IFI27, PSMD9, ZNRD2, DCTN6, TMED7, H3P23
